Organism: Escherichia coli O17:K52:H18 (strain UMN026 / ExPEC)

Member: Phosphoenolpyruvate carboxykinase (ATP), gene pckA (ECUMN_3862), UniProt B7NE08, EC 4.1.1.49
  oxaloacetate + ATP = phosphoenolpyruvate + ADP + CO2 [RHEA:18617]
  Cofactors: Mn(2+)
  Location: Cytoplasm
  Function: Involved in the gluconeogenesis. Catalyzes the conversion of oxaloacetate (OAA) to phosphoenolpyruvate (PEP) through direct phosphoryl transfer between the nucleoside triphosphate and OAA.
  Evidence for the pathway: by sequence model
Member: Glucose-6-phosphate isomerase, gene pgi (ECUMN_4558), UniProt B7NFW8, EC 5.3.1.9
  alpha-D-glucose 6-phosphate = beta-D-fructose 6-phosphate [RHEA:11816]
  Location: Cytoplasm
  Evidence for the pathway: by sequence model
Member: Triosephosphate isomerase, gene tpiA (ECUMN_4447), UniProt B7NFL6, EC 5.3.1.1
  D-glyceraldehyde 3-phosphate = dihydroxyacetone phosphate [RHEA:18585]
  Location: Cytoplasm
  Evidence for the pathway: by sequence model

Pathway: gluconeogenesis (carbohydrate biosynthesis) in Escherichia coli O17:K52:H18 (strain UMN026 / ExPEC).
